Dnaaf4 (MGI:MGI:1914935)
Organism: Mus musculus
Type: Gene Ontology causal activity model

Annotated activities:
- Dnaaf4 acts causally upstream of or within learning or memory [mutant phenotype: PMID 25989970]
- Dnaaf4 acts causally upstream of or within epithelial cilium movement involved in extracellular fluid movement (occurs in lateral ventricle; occurs in multiciliated epithelial cell) [mutant phenotype: PMID 25989970]
- Dnaaf4 acts causally upstream of or within determination of left/right symmetry [mutant phenotype: PMID 25807483]
- Dnaaf4 acts causally upstream of or within heart development [mutant phenotype: PMID 25807483]
Other statements:
- Dnaaf4 (located in centrosome) [sequence orthology: GO_REF:0000008]
- Dnaaf4 (located in non-motile cilium) [sequence orthology: GO_REF:0000008]